Curated chemical-gene interactions, Comparative Toxicogenomics Database
Organism: organism not stated

The compound results in decreased expression of:
- POU5F1 (PMID 37027338)

Compound: tris(2,3-dibromopropyl)phosphate (MeSH C012085)
